Network: PAX8-PPARG fusion to PPARG-mediated transcription
KEGG network element N00126, Homo sapiens
Type: Variant

## Definition
PAX8-PPARG -| (RXR+PPARG)

## Steps
1) PAX8-PPARG (PAX8*) inhibits (RXR+PPARG) ((RXRA, RXRB, RXRG)+PPARG).

## Variants
  7849v1 (PAX8-PPARG)  PAX8-PPARG fusion

## Genes
  PAX8; paired box 8 (GeneID 7849)
  RXRA; retinoid X receptor alpha (GeneID 6256)
  RXRB; retinoid X receptor beta (GeneID 6257)
  RXRG; retinoid X receptor gamma (GeneID 6258)
  PPARG; peroxisome proliferator activated receptor gamma (GeneID 5468)

## Network maps
  Thyroid cancer (nt06274)
  Transcription (cancer) (nt06240)

## Pathways
  Thyroid cancer (hsa05216)

## Diseases
  Thyroid cancer (H00032)

## References
  Reddi HV et al. The paired box-8/peroxisome proliferator-activated receptor-gamma oncogene in thyroid tumorigenesis. Endocrinology 148:932-5 (2007) doi:10.1210/en.2006-0926
  Au AY et al. PAX8-peroxisome proliferator-activated receptor gamma (PPARgamma) disrupts normal PAX8 or PPARgamma transcriptional function and stimulates follicular thyroid cell growth. Endocrinology 147:367-76 (2006) doi:10.1210/en.2005-0147
  Eberhardt NL et al. The role of the PAX8/PPARgamma fusion oncogene in the pathogenesis of follicular thyroid cancer. Mol Cell Endocrinol 321:50-6 (2010) doi:10.1016/j.mce.2009.10.013
